# Magaldrate (USP/INN)
KEGG drug D04832
Also called: Riopan (TN)

## Properties
- Formula: Al5H31Mg10O39S2. xH2O

## Efficacy
- Antacid

## Class
- Gastrointestinal agent
- DG01975  Agents for peptic ulcer
- DG01954  Antacid

## Classification
- Anatomical Therapeutic Chemical (ATC) classification > A ALIMENTARY TRACT AND METABOLISM > A02 DRUGS FOR ACID RELATED DISORDERS > A02A ANTACIDS > A02AD Combinations and complexes of aluminium, calcium and magnesium compounds > A02AD02 Magaldrate
- Drug groups > Gastrointestinal agent > DG01975  Agents for peptic ulcer > DG01954  Antacid

## Comment
- ATC code: A02AD02

## Cross-references
- CAS: 74978-16-8
- PubChem: 47206618
